MNXR137576: trehalose-dimycolate-synthesis

Reaction: cis-keto1-trehalose-monomyclolate (MNXM11108) + alpha1-trehalose-monomyclolate (MNXM6168) = alpha,alpha-trehalose (MNXM1364185) + trehalose-dimycolate--alpha-mycolate--ketomycolate-tdm3 (MNXM7830)
Not balanced or not checked.
Compounds:
- cis-keto1-trehalose-monomyclolate (MNXM11108; seedM:cpd16937)
- alpha1-trehalose-monomyclolate (MNXM6168; seedM:cpd16901)
- alpha,alpha-trehalose (MNXM1364185; chebi:16551), C12H22O11, charge 0, SMILES OC[C@H]1O[C@H](O[C@H]2O[C@H](CO)[C@@H](O)[C@H](O)[C@H]2O)[C@H](O)[C@@H](O)[C@@H]1O
- trehalose-dimycolate--alpha-mycolate--ketomycolate-tdm3 (MNXM7830; seedM:cpd16980)

The same reaction in each source database:
- ModelSEED rxn13535 (trehalose-dimycolate-synthesis; TDMS3): alpha1-trehalose-monomyclolate + cis-keto1-trehalose-monomyclolate = TRHL + trehalose-dimycolate--alpha-mycolate--ketomycolate-tdm3
